L-methionine:indole-3-pyruvic acid aminotransferase
KEGG reaction R12055

Equation
L-Methionine + Indolepyruvate <=> 4-Methylthio-2-oxobutanoic acid + L-Tryptophan

Compounds
L-Methionine (C00073, C5H11NO2S)
L-Tryptophan (C00078, C11H12N2O2)
Indolepyruvate (C00331, C11H9NO3)
4-Methylthio-2-oxobutanoic acid (C01180, C5H8O3S)

Substrate-product pairs
L-Methionine / 4-Methylthio-2-oxobutanoic acid (RC00006)
L-Tryptophan / Indolepyruvate (RC00006)

Pathways
Cysteine and methionine metabolism (map00270)
Tryptophan metabolism (map00380)
Metabolic pathways (map01100)

Enzymes
(EC 2.6.1.-)

Orthologs
aromatic aminotransferase (ISS1, VAS1, K00837): Arabidopsis AT1G80360
